Amino-acid degradation in Escherichia coli O157:H7 (strain EC4115 / EHEC)

Class: Amino-acid degradation

Member: Glutarate 2-hydroxylase, gene glaH (ECH74115_3901), UniProt B5Z271, EC 1.14.11.64
  glutarate + 2-oxoglutarate + O2 => (S)-2-hydroxyglutarate + succinate + CO2 [RHEA:13821]
  Cofactors: Fe(2+)
  Function: Acts as an alpha-ketoglutarate-dependent dioxygenase catalyzing hydroxylation of glutarate (GA) to L-2-hydroxyglutarate (L2HG). Functions in a L-lysine degradation pathway that proceeds via cadaverine, glutarate and L-2-hydroxyglutarate.
  Evidence for the pathway: by sequence model
Member: Gamma-aminobutyraldehyde dehydrogenase, gene patD (ECH74115_2050), UniProt B5Z0W0, EC 1.2.1.19, 1.2.1.-
  4-aminobutanal + NAD(+) + H2O => 4-aminobutanoate + NADH + 2 H(+) [RHEA:19105]
  5-aminopentanal + NAD(+) + H2O => 5-aminopentanoate + NADH + 2 H(+) [RHEA:61632]
  Evidence for the pathway: by sequence model
